A biochemical reaction

[Equation]
2 Geranylgeranyl diphosphate <=> 15-cis-Phytoene + 2 Diphosphate

[Compounds]
Diphosphate (C00013, H4P2O7)
Geranylgeranyl diphosphate (C00353, C20H36O7P2)
15-cis-Phytoene (C05421, C40H64)

Name of this reaction: geranylgeranyl-diphosphate:geranylgeranyl-diphosphate geranylgeranyltransferase (15-cis-phytoene forming)
KEGG reaction R10177

[Enzymes]
15-cis-phytoene synthase (EC 2.5.1.32)

[Orthologs]
15-cis-phytoene synthase (crtB, K02291): Arabidopsis PSY

[Comment]
multistep reaction (see R02065+R04218)

[Cross-references]
RHEA: 34478
